Benzoate degradation in Nitrosomonas europaea
Subsystem of Canto-Encalada2022-FBA of simultaneous degradation of ammonia and pollutants (BioModels BIOMD0000001061), a genome-scale metabolic model of Nitrosomonas europaea. It holds 2 reactions and 2 genes.
The model assigns no subsystems; reactions are grouped by the KEGG pathway of their KEGG reaction, so a group may be only a fragment of its pathway.

- Coenzyme A + 3-Oxoadipyl-CoA → Acetyl-CoA + Succinyl-CoA in the cytosol. 3-oxoadipyl-CoA thiolase (EC 2.3.1.16, 2.3.1.174), encoded by ALW85_RS07980 or ALW85_RS11820.
- 2 Acetyl-CoA ⇌ Coenzyme A + Acetoacetyl-CoA in the cytosol. Acetyl-CoA C-acetyltransferase (EC 2.3.1.9), encoded by ALW85_RS11820 or ALW85_RS07980.